Reaction: 2alpha-Methyl-19-hydroxyandrost-4-ene-3,17-dione (MNXM164176) + NADP(+) (MNXM5) + H2O (WATER) = 2alpha-Methylandrost-4-ene-3,17-dione (MNXM166032) + O2 (MNXM735438) + NADPH (MNXM738702)
Not balanced or not checked.
Compounds:
- 2alpha-Methyl-19-hydroxyandrost-4-ene-3,17-dione (MNXM164176; sabiorkM:25174)
- NADP(+) (MNXM5; chebi:58349), C21H25N7O17P3, charge -3, SMILES NC(=O)C1=CC=C[N+]([C@@H]2O[C@H](COP(=O)([O-])OP(=O)([O-])OC[C@H]3O[C@@H](N4C=NC5=C4N=CN=C5N)[C@H](OP(=O)([O-])[O-])[C@@H]3O)[C@@H](O)[C@H]2O)=C1
- H2O (WATER; mnx:WATER), H2O, charge 0, SMILES [H]O[H]
- 2alpha-Methylandrost-4-ene-3,17-dione (MNXM166032; sabiorkM:25243)
- O2 (MNXM735438; chebi:15379), O2, charge 0, SMILES O=O
- NADPH (MNXM738702; chebi:57783), C21H26N7O17P3, charge -4, SMILES NC(=O)C1=CN([C@@H]2O[C@H](COP(=O)([O-])OP(=O)([O-])OC[C@H]3O[C@@H](N4C=NC5=C4N=CN=C5N)[C@H](OP(=O)([O-])[O-])[C@@H]3O)[C@@H](O)[C@H]2O)C=CC1

The same reaction in each source database:
- SABIO-RK: H+ + NADPH + O2 + 2alpha-Methylandrost-4-ene-3,17-dione = H2O + NADP+ + 2alpha-Methyl-19-hydroxyandrost-4-ene-3,17-dione

Names: unspecific monooxygenase
EC numbers: 1.14.14.1 (unspecific monooxygenase)
Source identifiers: SABIO-RK 10323
MetaNetX MNXR129614
